Text mining of the figure suggests these Homo sapiens genes: GNA14, GNA11, GNA15, GNAQ, PLCB3, PLCB4, PLCG1, PLCB1, PLCE1, PLCD4, PLCD3, PLCB2, PLCD1, PLCG2, PLCZ1, PRKCA, PRKCE, PRKCG, PRKCH, PRKCQ, PRKCB, PRKCD, PRKCI, PRKCZ, PRKD3

Caption: P2Y2 receptors are coupled to G protein and activate the PLC pathway. The PLC leads to the formation of InsP3, which in turn leads to the release of intracellular Ca+2. When the PLC is activated, it also causes the generation of DAG, which in turn is a PKC activator that promotes the inhibition of the Na+/K+ATPase activity. Besides, the P2Y2 receptor also activates the MAPK pathway. All these intracellular effects caused by the activation of P2Y2 are promoters of tumor progression
Paper: Purinergic signaling and tumor microenvironment in cervical Cancer. Marta Schmidt Pfaffenzeller, et al. Purinergic Signal. 2020 Mar;16(1):123-135. PMC7166227, F2
Pathway figure: P2Y2 receptors are coupled to G protein and activate the PLC pathway
